Drug: Besifloxacin hydrochloride (USAN)
KEGG drug D08872
Also called: Besivance (TN)

Properties
Formula: C19H21ClFN3O3. HCl
Exact mass: 429.1022
Mol weight: 430.30

Efficacy
Antibacterial, Nucleic acid biosynthesis inhibitor

Diseases
Bacterial conjunctivitis

Targets
DNA gyrase
topoisomerase IV

Interactions
Drug interaction

Class
Antibacterial
DG01550  Quinolone
DG01549  Fluoroquinolone

Classification
Anatomical Therapeutic Chemical (ATC) classification > S SENSORY ORGANS > S01 OPHTHALMOLOGICALS > S01A ANTIINFECTIVES > S01AE Fluoroquinolones > S01AE08 Besifloxacin
USP drug classification > Ophthalmic Agents > Ophthalmic Anti-Infectives > Antibacterials, Ophthalmic > Besifloxacin
Drug groups > Antibacterial > DG01550  Quinolone > DG01549  Fluoroquinolone
Drug classes > Antibacterial > DG01549  Fluoroquinolone
Antimicrobials > Antibacterials > Nucleic acid synthesis inhibitor > Fluoroquinolone
New drug approvals in the USA [br08319.html] > New molecular entities and new therapeutic biological products
New drug approvals in the USA, Europe and Japan [br08328.html] > Approval dates by FDA, EMA and PMDA

Comment
Fluoroquinolones
ATC code: S01AE08
Product: D08872<US>

Cross-references
CAS: 405165-61-9
PubChem: 96025555
LigandBox: D08872
